Curated chemical-gene interactions, Comparative Toxicogenomics Database
Organism: Mus musculus

Effects on cell and tissue processes:
- the compound inhibits the reaction [[9-cis-retinal results in increased cellular response to high light intensity] which results in increased cell death], in Photoreceptor Cells, Cell Line (PMID 24519941)

Compound: halofantrine (MeSH C023768)
